MNXR102750: PI4P3K 16 0 18 2

Reaction: 1-Phosphatidyl-1D-myo-inositol 4-phosphate (homo sapiens, C16:0, C18:2) (MNXM146435) + ATP (MNXM3) = Pail34p hs 16 0 18 2 (MNXM148396) + ADP (MNXM40333)
Not balanced or not checked.
Compounds:
- 1-Phosphatidyl-1D-myo-inositol 4-phosphate (homo sapiens, C16:0, C18:2) (MNXM146435; biggM:pail4p_hs_16_0_18_2)
- ATP (MNXM3; chebi:30616), C10H12N5O13P3, charge -4, SMILES NC1=NC=NC2=C1N=CN2[C@@H]1O[C@H](COP(=O)([O-])OP(=O)([O-])OP(=O)([O-])[O-])[C@@H](O)[C@H]1O
- Pail34p hs 16 0 18 2 (MNXM148396; biggM:pail34p_hs_16_0_18_2)
- ADP (MNXM40333; chebi:456216), C10H12N5O10P2, charge -3, SMILES NC1=NC=NC2=C1N=CN2[C@@H]1O[C@H](COP(=O)([O-])OP(=O)([O-])[O-])[C@@H](O)[C@H]1O

The same reaction in each source database:
- BiGG PI4P3K_16_0_18_2 (PI4P3K 16 0 18 2): ADP C10H12N5O10P2 + H+ + Pail34p hs 16 0 18 2[c] = ATP C10H12N5O13P3 + 1-Phosphatidyl-1D-myo-inositol 4-phosphate (homo sapiens, C16:0, C18:2)
